# Voltage-dependent R-type calcium channel subunit alpha-1E (gene CACNA1E, UniProt Q15878, HMDBP07493, locus 1q25-q31); also called BII, Brain calcium channel II, Calcium channel, L type, alpha-1 polypeptide, isoform 6, Voltage-gated calcium channel subunit alpha Cav2.3

Organism: Homo sapiens
Location: Membrane; Multi-pass membrane protein
General function: Involved in ion channel activity
Specific function: Voltage-sensitive calcium channels (VSCC) mediate the entry of calcium ions into excitable cells and are also involved in a variety of calcium-dependent processes, including muscle contraction, hormone or neurotransmitter release, gene expression, cell motility, cell division and cell death. The isoform alpha-1E gives rise to R-type calcium currents. R-type calcium channels belong to the 'high-voltage activated' (HVA) group and are blocked by nickel, and partially by omega-agatoxin-IIIA (omega-Aga-IIIA). They are however insensitive to dihydropyridines (DHP), omega- conotoxin-GVIA (omega-CTx-GVIA), and omega-agatoxin-IVA (omega- Aga-IVA). Calcium channels contaning alpha-1E subunit could be involved in the modulation of firing patterns of neurons which is important for information processing
Domains: Ion_trans (PF00520), Ca_chan_IQ (PF08763)

## Associated metabolites
Calcium

## Gene Ontology
Component: voltage-gated calcium channel complex; cell part; integral to membrane; intrinsic to membrane; ion channel complex; membrane part; membrane; cation channel complex; protein complex; macromolecular complex; calcium channel complex
Function: calcium channel activity; voltage-gated calcium channel activity; cation channel activity; transmembrane transporter activity; ion channel activity; ion transmembrane transporter activity; substrate-specific transmembrane transporter activity; transporter activity
Process: transmembrane transport; cation transport; ion transport; transport; di-, tri-valent inorganic cation transport; divalent metal ion transport; calcium ion transport; establishment of localization

## References
PMID 16710414, PMID 18400181, PMID 7536609, PMID 8071363, PMID 15258581